Enzyme: KANSL2
Organism: Homo sapiens
Modification: acetylation
Protein name: KAT8 regulatory NSL complex subunit 2

Substrates and sites (the sources may list a subunit or partner of the modifying enzyme):
H4C14: Lys9 [SIGNOR; PMID 20018852]; Lys17 [SIGNOR; PMID 16227571, 20018852]